Gene cluster studied by experiment.
Organism: Sphingomonas sp.
Genome: AB011415.1, 1-14738
Loci: aly-algOSM1M2Q1Q2
Evidence: Western Blot, enzyme activity assay, RT-PCR, microarray
PMID: 24816607

Genes in order:

cat, 1-624 (-): CAZyme, AA2
mdr, 1219-2382 (-): multidrug resistant protein
aly, 2533-4458 (-): CAZyme, PL5 + PL7
ccpA, 4500-5561 (-): transcription factor, LacI,DBD-SUPERFAMILY + 0036955
algS, 5764-6855 (+): transporter, TC 3.A.1.1.10
algM1, 6950-7924 (+): transporter, TC 3.A.1.1.10
algM2, 7981-8862 (+): transporter, TC 3.A.1.1.10
algQ1, 8941-10521 (+): transporter, TC 3.A.1.1.10
algQ2, 10668-12218 (+): transporter, TC 3.A.1.1.10
oal, 12453-14738 (+): CAZyme, PL15_1

This is alginate degradation locus of Sphingomonas sp. (PUL0216).